# CIT
Type: protein
Organism: Homo sapiens
Identifier: O14578
Protein name: Citron Rho-interacting kinase

Targets:
- CIT up-regulates the activity of KIF14 by binding. PMID 16431929
- CIT up-regulates the activity of INCENP by phosphorylation. PMID 27009191
- CIT up-regulates the activity of MYL9 by phosphorylation at Ser20, Thr19. PMID 21457715